Cob(I)yrinate diamide (cpd03915) in ModelSEED biochemistry

formula C45H56CoN6O12-6, charge -6, mass 932.0; SMILES CC1=C2[N]3[C@H]([C@H](CC(=O)[O-])[C@@]2(C)CCC(=O)[O-])[C@]2(C)[N]4->[Co-3]35[N+]3=C1[C@@H](CCC(=O)[O-])C(C)(C)C3=CC1=[N+]5C(=C(C)C=4[C@@H](CCC(=O)[O-])[C@]2(C)CC(N)=O)[C@@](C)(CC(N)=O)[C@@H]1CCC(=O)[O-]; InChIKey ZDKCFQXNBJZRSN-OKJGWHJPSA-H

Synonyms: Cob(I)yrinate a,c diamide; Cob(I)yrinic acid a,c-diamide; cob(I)yrinate a,c-diamide; cob(I)yrinic acid a,c-diamide

KEGG C06505; MetaCyc CPD-694; BiGG co1dam

Formed in:
- NADH + 2 Cob(II)yrinate diamide => NAD + 2 Cob(I)yrinate diamide (rxn10482)
- FMNH2 + 2 Cob(II)yrinate diamide => FMN + 3 H+ + 2 Cob(I)yrinate diamide (rxn11650, EC 1.16.8.1)
Consumed in:
- FMNH2 + 2 Cob(I)yrinate diamide => FMN + 3 H+ + 2 Cob(II)yrinate diamide (rxn03533, EC 1.16.8.1)
- ATP + 2 H+ + Cob(I)yrinate diamide <=> Triphosphate + Adenosyl cobyrinate diamide (rxn03535, EC 2.5.1.17)
- H2O + ATP + 0.5 NADH + H+ + Cob(I)yrinate diamide <=> 0.5 NAD + Phosphate + PPi + Adenosyl cobyrinate diamide (rxn30469)